Organism: Bacteria and Archaea
Source: COG database 2024

Orthologous groups:
- GlnS: Glutamyl- or glutaminyl-tRNA synthetase (COG0008)
- TsaC: tRNA A37 threonylcarbamoyladenosine synthetase subunit TsaC/SUA5/YrdC (COG0009)
- GTP1: Ribosome-binding ATPase YchF, GTP1/OBG family (COG0012)
- AlaS: Alanyl-tRNA synthetase (COG0013)
- PheS: Phenylalanyl-tRNA synthetase alpha subunit (COG0016)
- AsnS: Aspartyl/asparaginyl-tRNA synthetase (COG0017)
- ArgS: Arginyl-tRNA synthetase (COG0018)
- SUI1: Translation initiation factor 1 (eIF-1/SUI1) (COG0023)
- Map: Methionine aminopeptidase (COG0024)
- RsmA: rRNA adenine N6-methylase, includes 16S rRNA A1518 and A1519 N6-dimethyltransferase  RsmA/KsgA/DIM  and 23S rRNA A2058 N6-methylase ErmO/TlrD (may also have DNA glycosylase/AP lyase activity) (COG0030)
- TtcA: tRNA-C32 2-thiocytidine or tRNA(Ile)-C34 C2-lysylcytidine synthase TtcA/TilS/MesJ (COG0037)
- DusA: tRNA-dihydrouridine synthase (COG0042)
- RpsL: Ribosomal protein S12 (COG0048)
- RpsG: Ribosomal protein S7 (COG0049)
- TufA: Translation elongation factor EF-Tu, a GTPase (COG0050)
- RpsJ: Ribosomal protein S10 (COG0051)
- RpsB: Ribosomal protein S2 (COG0052)
- IleS: Isoleucyl-tRNA synthetase (COG0060)
- GatB: Asp-tRNAAsn/Glu-tRNAGln amidotransferase B subunit (COG0064)
- PheT: Phenylalanyl-tRNA synthetase beta subunit (COG0072)
- EMAP: tRNA-binding EMAP/Myf domain (COG0073)
- RplK: Ribosomal protein L11 (COG0080)
- RplA: Ribosomal protein L1 (COG0081)
- RplC: Ribosomal protein L3 (COG0087)
- RplD: Ribosomal protein L4 (COG0088)
- RplW: Ribosomal protein L23 (COG0089)
- RplB: Ribosomal protein L2 (COG0090)
- RplV: Ribosomal protein L22 (COG0091)
- RpsC: Ribosomal protein S3 (COG0092)
- RplN: Ribosomal protein L14 (COG0093)
- RplE: Ribosomal protein L5 (COG0094)
- RpsH: Ribosomal protein S8 (COG0096)
- RplF: Ribosomal protein L6P/L9E (COG0097)
- RpsE: Ribosomal protein S5 (COG0098)
- RpsM: Ribosomal protein S13 (COG0099)
- RpsK: Ribosomal protein S11 (COG0100)
- TruA: tRNA U38,U39,U40 pseudouridine synthase TruA (COG0101)
- RplM: Ribosomal protein L13 (COG0102)
- RpsI: Ribosomal protein S9 (COG0103)
- RlmL: RNA guanine methylase, includes 23S rRNA G2445 N2-methylase RlmL and tRNA-G6 N2-methylase Trm14 (COG0116)
- HisS: Histidyl-tRNA synthetase (COG0124)
- TruB: tRNA U55 pseudouridine synthase TruB, may also work on U342 of tmRNA (COG0130)
- MetG: Methionyl-tRNA synthetase (COG0143)
- RsmB: RNA cytosine C5-methylase, RsmB/RsmF/Trm4/Trm9 family, includes 16S rRNA C967/C1407 and tRNA-C34/C48 C5-methylases (COG0144)
- GatA: Asp-tRNAAsn/Glu-tRNAGln amidotransferase A subunit or related amidase (COG0154)
- TyrS: Tyrosyl-tRNA synthetase (COG0162)
- SerS: Seryl-tRNA synthetase (COG0172)
- AspS: Aspartyl-tRNA synthetase (COG0173)
- TrpS: Tryptophanyl-tRNA synthetase (COG0180)
- RpsO: Ribosomal protein S15P/S13E (COG0184)
- RpsS: Ribosomal protein S19 (COG0185)
- RpsQ: Ribosomal protein S17 (COG0186)
- Pth: Peptidyl-tRNA hydrolase (COG0193)
- RplP: Ribosomal protein L16/L10AE (COG0197)
- RplX: Ribosomal protein L24 (COG0198)
- RpsN: Ribosomal protein S14 (COG0199)
- RplO: Ribosomal protein L15 (COG0200)
- RplQ: Ribosomal protein L17 (COG0203)
- RpmA: Ribosomal protein L27 (COG0211)
- CysS: Cysteinyl-tRNA synthetase (COG0215)
- PrfA: Protein chain release factor RF1 (COG0216)
- TrmL: tRNA(Leu) C34 or U34 (ribose-2'-O)-methylase TrmL, contains SPOUT domain (COG0219)
- TrmB: tRNA G46 N7-methylase TrmB (COG0220)
- RplL: Ribosomal protein L7/L12 (COG0222)
- Fmt: Methionyl-tRNA formyltransferase (COG0223)
- RpmB: Ribosomal protein L28 (COG0227)
- RpsP: Ribosomal protein S16 (COG0228)
- RpmH: Ribosomal protein L34 (COG0230)
- Efp: Translation elongation factor P (EF-P)/translation initiation factor 5A (eIF-5A) (COG0231)
- Frr: Ribosome recycling factor (COG0233)
- RpsR: Ribosomal protein S18 (COG0238)
- Def: Peptide deformylase (COG0242)
- RplJ: Ribosomal protein L10 (COG0244)
- AnsA: L-asparaginase/archaeal Glu-tRNAGln amidotransferase subunit D (COG0252)
- RpmE: Ribosomal protein L31 (COG0254)
- RpmC: Ribosomal protein L29 (COG0255)
- RplR: Ribosomal protein L18 (COG0256)
- RpmJ: Ribosomal protein L36 (COG0257)
- RplU: Ribosomal protein L21 (COG0261)
- Tsf: Translation elongation factor EF-Ts (COG0264)
- RpmG: Ribosomal protein L33 (COG0267)
- RpsT: Ribosomal protein S20 (COG0268)
- RmsH: 16S rRNA C1402 N4-methylase RsmH (COG0275)
- InfC: Translation initiation factor IF-3 (COG0290)
- RpmI: Ribosomal protein L35 (COG0291)
- RplT: Ribosomal protein L20 (COG0292)
- RlmE: 23S rRNA U2552 or 16S rRNA-U1369 or eukaryotic tRNA-C32/G34 (ribose-2'-O)-methylase RlmE/FtsJ/TRM7 (COG0293)
- RsmI: 16S rRNA C1402 (ribose-2'-O) methylase RsmI (COG0313)
- YbeY: ssRNA-specific RNase YbeY, 16S rRNA maturation enzyme (COG0319)
- MiaA: tRNA A37 N6-isopentenylltransferase MiaA (COG0324)
- RpmF: Ribosomal protein L32 (COG0333)
- RplS: Ribosomal protein L19 (COG0335)
- TrmD: tRNA G37 N-methylase TrmD (COG0336)
- Tgt: Queuine/archaeosine tRNA-ribosyltransferase (COG0343)
- YgfZ: Folate-binding protein YgfZ, synthesis and repair of Fe-S clusters, tRNA thiomethylation (COG0354)
- RsmG: 16S rRNA G527 N7-methylase RsmG (former glucose-inhibited division protein B) (COG0357)
- RplI: Ribosomal protein L9 (COG0359)
- RpsF: Ribosomal protein S6 (COG0360)
- InfA: Translation initiation factor IF-1 (COG0361)
- GRS1: Glycyl-tRNA synthetase, class II (COG0423)
- TusA: Sulfur carrier protein TusA (tRNA thiolation, molybdenum cofactor biosynthesis) (COG0425)
- ThrS: Threonyl-tRNA synthetase (COG0441)
- ProS: Prolyl-tRNA synthetase (COG0442)
- MnmG: tRNA U34 5-carboxymethylaminomethyl modifying enzyme MnmG/GidA (COG0445)
- RimI: Ribosomal protein S18 acetylase RimI and related acetyltransferases (COG0456)
- FusA: Translation elongation factor EF-G, a GTPase (COG0480)
- LepA: Translation elongation factor EF-4, membrane-bound GTPase (COG0481)
- MnmA: tRNA U34 2-thiouridine synthase MnmA/TrmU, contains the PP-loop ATPase domain (COG0482)
- MnmE: tRNA U34 5-carboxymethylaminomethyl modifying GTPase MnmE/TrmE (COG0486)
- Uup: ABC cassette proteins with duplicated ATPase domains, Uup/ABCF family (COG0488)
- LeuS: Leucyl-tRNA synthetase (COG0495)
- RpsD: Ribosomal protein S4 or related protein (COG0522)
- ValS: Valyl-tRNA synthetase (COG0525)
- InfB: Translation initiation factor IF-2, a GTPase (COG0532)
- TsaD: tRNA A37 threonylcarbamoyltransferase TsaD (COG0533)
- RpsA: Ribosomal protein S1 (COG0539)
- RluA: Pseudouridine synthase RluA, 23S rRNA- or tRNA-specific (COG0564)
- TrmJ: tRNA C32,U32 (ribose-2'-O)-methylase TrmJ or a related methyltransferase (COG0565)
- SpoU: tRNA G18 (ribose-2'-O)-methylase SpoU (COG0566)
- TruD: tRNA(Glu) U13 pseudouridine synthase TruD (COG0585)
- TadA: tRNA(Arg) A34 adenosine deaminase TadA (COG0590)
- RnjA: mRNA degradation ribonuclease J1/J2 (COG0595)
- QueC: 7-cyano-7-deazaguanine synthase (queuosine biosynthesis) (COG0603)
- PcnB: tRNA nucleotidyltransferase (CCA-adding enzyme)/poly(A) polymerase (COG0617)
- MiaB: tRNA A37 methylthiotransferase MiaB (COG0621)
- Rph: Ribonuclease PH (COG0689)
- GatC: Asp-tRNAAsn/Glu-tRNAGln amidotransferase C subunit (COG0721)
- RRM: RNA recognition motif (RRM) domain (COG0724)
- Tyw1: Wyosine [tRNA(Phe)-imidazoG37] synthetase, radical SAM superfamily (COG0731)
- RsmD: 16S rRNA G966 N2-methylase RsmD (COG0742)
- GlyS: Glycyl-tRNA synthetase, beta subunit (COG0751)
- GlyQ: Glycyl-tRNA synthetase, alpha subunit (COG0752)
- RimP: Ribosome maturation factor RimP (COG0779)
- QueFC: NADPH-dependent 7-cyano-7-deazaguanine reductase QueF, C-terminal domain, T-fold superfamily (COG0780)
- RsfS: Ribosomal silencing factor RsfS, regulates association of 30S and 50S subunits (COG0799)
- TsaE: tRNA A37 threonylcarbamoyladenosine biosynthesis protein TsaE (COG0802)
- RimM: Ribosomal 30S subunit maturation factor RimM, required for 16S rRNA processing (COG0806)
- QueA: S-adenosylmethionine:tRNA-ribosyltransferase-isomerase (queuine synthetase) (COG0809)
- YqgF: YqgF/RuvX protein, pre-16S rRNA maturation RNase/Holliday junction resolvase/anti-termination factor (COG0816)
- RlmN: Adenine C2-methylase RlmN of 23S rRNA A2503 and tRNA A37 (COG0820)
- RlhA: 23S rRNA C2501 and tRNA U34 5'-hydroxylation protein RlhA/YrrN/YrrO, U32 peptidase family (COG0826)
- RpsU: Ribosomal protein S21 (COG0828)
- RbfA: Ribosome-binding factor RbfA (COG0858)
- Trm11: tRNA G10 N-methylase Trm11 (COG1041)
- TrhO: tRNA U34 5'-hydroxylase TrhO, rhodanese family (COG1054)
- RlmK: 23S rRNA G2069 N7-methylase RlmK or C1962 C5-methylase RlmI (COG1092)
- SUI2: Translation initiation factor 2, alpha subunit (eIF-2alpha) (COG1093)
- Krr1: rRNA processing protein Krr1/Pno1, contains KH domain (COG1094)
- Archaeal Cys-tRNA synthase (O-phospho-L-seryl-tRNA:Cys-tRNA synthase) (COG1103)
- RbbA: Ribosome-associated ATPase or ATPase component of an ABC-type multidrug transport system (COG1131)
- Era: GTPase Era, involved in 16S rRNA processing (COG1159)
- Der: Double Era-like domain GTPase Der (COG1160)
- RbgA: Ribosome biogenesis GTPase RbgA (COG1161)
- RsgA: Ribosome biogenesis GTPase RsgA (COG1162)
- Rbg1: Ribosome-interacting GTPase RBG1 (COG1163)
- TcdA: tRNA A37 threonylcarbamoyladenosine dehydratase (COG1179)
- GCD2: Translation initiation factor 2B subunit, eIF-2B alpha/beta/delta family (COG1184)
- Pnp: Polyribonucleotide nucleotidyltransferase (polynucleotide phosphorylase) (COG1185)
- PrfB: Protein chain release factor PrfB (COG1186)
- RsuA: Pseudouridylate synthase RsuA/RluF, specific for 16S rRNA U516, 23S rRNA U2604/U2605/U2457, and tRNA(Tyr)-35 (COG1187)
- HslR: Ribosomal 50S subunit-recycling heat shock protein, contains S4 domain (COG1188)
- YqxC: Predicted rRNA methylase YqxC, contains S4 and FtsJ domains (COG1189)
- LysU: Lysyl-tRNA synthetase, class II (COG1190)
- RqcU: Bacterial ribosome collision sensor RqcU, MutS2 ATPase family (COG1193)
- TrmFO: Folate-dependent tRNA-U54 methylase TrmFO/GidA (COG1206)
- GCD1: NDP-sugar pyrophosphorylase, includes eIF-2Bgamma, eIF-2Bepsilon, and LPS biosynthesis protein s (COG1208)
- TsaB: tRNA A37 threonylcarbamoyladenosine modification protein TsaB (COG1214)
- ElaC: Ribonuclease BN, tRNA processing enzyme (COG1234)
- YSH1: RNA processing exonuclease, beta-lactamase fold, Cft2 family (COG1236)
- ELP3: tRNA U34 5-carboxymethylaminomethylation enzyme Elp3 (RNA elongator complex protein 3), contains radical SAM and acetyltransferase domains (COG1243)
- RaSEA: Archaeosine formation enzyme, radical SAM superfamily (COG1244)
- Rli1: Translation initiation factor RLI1, contains Fe-S and AAA+ ATPase domains (COG1245)
- Pus10: tRNA U54 and U55 pseudouridine synthase Pus10 (COG1258)
- RqcH: Ribosome quality control (RQC) protein RqcH, Rqc2/NEMF/Tae2 family, contains fibronectin-(FbpA) and RNA- (NFACT) binding domains (COG1293)
- TRM56: tRNA C56-2-O'-methylase, SpoU family (COG1303)
- TmcAL: tRNA-Met C34-N4-acetylcytidine synthase TmcAL (COG1323)
- Grc3: Polynucleotide 5'-kinase, involved in rRNA processing (COG1341)
- Rpl7Ae: Ribosomal protein L7Ae or related RNA K-turn-binding protein (COG1358)
- ArcTGT: tRNA-guanine transglycosylase, archaeosine-15-forming, contains TGT and PUA domains (COG1370)
- ARCH: Archease, activates RNA ligation by RtcB (tRNA splicing) (COG1371)
- NIP7: Rbosome biogenesis protein Nip4, contains PUA domain (COG1374)
- RPS17A: Ribosomal protein S17E (COG1383)
- LysS: Lysyl-tRNA synthetase, class I (COG1384)
- RsmE: 16S rRNA U1498 N3-methylase RsmE (COG1385)
- YceD: 23S rRNA accumulation RNA-binding protein YceD (essential in plants) (COG1399)
- Fcf1: rRNA-processing protein FCF1 (COG1412)
- RnaY: HD superfamily phosphodiesterase, includes HD domain of RNase Y (COG1418)
- PIWI: PIWI domain, catalyzes dsRNA-guided hydrolysis of ssRNA, involved in RNA silencing, RNA metabolism and antiviral defense (COG1431)
- Nob1: rRNA maturation endonuclease Nob1 (COG1439)
- TmcA: tRNA(Met) C34 N-acetyltransferase TmcA (COG1444)
- RPS4A: Ribosomal protein S4E (COG1471)
- Dtd: D-aminoacyl-tRNA deacylase (COG1490)
- SIK1: Box C/D ribonucleoprotein Nop56/Prp31/SIK1 subunit (COG1498)
- NMD3: NMD protein affecting ribosome stability and mRNA decay (COG1499)
- Sdo1: Ribosome maturation protein Sdo1 (COG1500)
- eRF1: Peptide chain release factor 1 (eRF1) (COG1503)
- EpmB: L-lysine 2,3-aminomutase EpmB (COG1509)
- ThpR: RNA 2',3'-cyclic phosphodiesterase (2'-5' RNA ligase) (COG1514)
- CafA: Ribonuclease G or E (COG1530)
- YhbY: RNA-binding protein YhbY (COG1534)
- PelA: Stalled ribosome rescue protein Dom34, pelota family (COG1537)
- RaiA: Ribosome-associated translation inhibitor RaiA (COG1544)
- ArcS: Archaeosine tRNA-ribosyltransferase, contains uracil-DNA-glycosylase and PUA domains (COG1549)
- RPL40A: Ribosomal protein L40E (COG1552)
- DsrE: tRNA U34 sulfur transfer complex TusBCD TusD component, DsrE family (COG1553)
- YicC: Endoribonuclease YloC, YicC family (COG1561)
- TiaS: tRNA(Ile2) C34 agmatinyltransferase TiaS (COG1571)
- RlmH: 23S rRNA pseudoU1915 N3-methylase RlmH (COG1576)
- Tyw3: tRNA(Phe) wybutosine-synthesizing methylase Tyw3 (COG1590)
- QueG: Epoxyqueuosine reductase QueG (queuosine biosynthesis) (COG1600)
- GCD7: Translation initiation factor 2, beta subunit (eIF-2beta)/eIF-5 N-terminal domain (COG1601)
- Cgi121: tRNA threonylcarbamoyladenosine modification (KEOPS) complex,  Cgi121 subunit (COG1617)
- RPL42A: Ribosomal protein L44E (COG1631)
- RPL15A: Ribosomal protein L15E (COG1632)
- QueH: Epoxyqueuosine reductase QueH (tRNA modification) (COG1636)
- HrpA: HrpA-like RNA helicase (COG1643)
- D-tyrosyl-tRNA(Tyr) deacylase (COG1650)
- RnmV: 5S rRNA maturation ribonuclease M5, contains TOPRIM domain (COG1658)
- RimL: Protein N-acetyltransferase, RimJ/RimL family (COG1670)
- SEN2: tRNA splicing endonuclease subunit SEN34 (COG1676)
- RtcB: RNA-splicing ligase RtcB, repairs tRNA damage (COG1690)
- Rpl32e: Ribosomal protein L32E (COG1717)
- TrmO: tRNA (Thr-GGU) A37 N6-methylase (COG1720)
- Rmd1: Mitochondrial translation protein, Rmd1/RMND1/DUF155 family (COG1723)
- RPL18A: Ribosomal protein L18E (COG1727)
- DPH2: Diphthamide synthase subunit DPH2 (COG1736)
- YhhQ: Queuosine precursor transporter YhhQ, DUF165 family (COG1738)
- CCA1: tRNA nucleotidyltransferase (archaeal CCA-adding enzyme) (COG1746)
- Emg1: rRNA pseudouridine-1189 N-methylase Emg1, Nep1/Mra1 family (COG1756)
- DPH5: Diphthamide biosynthesis methyltransferase (COG1798)
- aMBF1: Archaeal ribosome-binding protein aMBF1, putative translation factor, contains Zn-ribbon and HTH domains (COG1813)
- Tan1: tRNA(Ser,Leu) C12 N-acetylase TAN1, contains THUMP domain (COG1818)
- RplY: Ribosomal protein L25 (general stress protein Ctc) (COG1825)
- RpmD: Ribosomal protein L30/L7E (COG1841)
- KptA: RNA:NAD 2'-phosphotransferase, TPT1/KptA family (COG1859)
- TRM1: tRNA G26 N,N-dimethylase Trm1 (COG1867)
- NOP1: Fibrillarin-like rRNA 2'-O-methylase NOP1 (COG1889)
- RPS3A: Ribosomal protein S3AE (COG1890)
- TrmY: tRNA pseudouridine-54 N-methylase (COG1901)
- RPL30E: Ribosomal protein L30E (COG1911)
- SelA: Seryl-tRNA(Sec) selenium transferase (COG1921)
- MrnC: 23S rRNA maturation mini-RNase III (COG1939)
- TIF6: Translation initiation factor 6 (eIF-6) (COG1976)
- Pth2: Peptidyl-tRNA hydrolase (COG1990)
- RPL43A: Ribosomal protein L37AE/L43A (COG1997)
- RPS27ae: Ribosomal protein S27AE (COG1998)
- MraZ: MraZ, DNA-binding transcriptional regulator and inhibitor of RsmH methyltransferase activity (COG2001)
- RPS24A: Ribosomal protein S24E (COG2004)
- RPS8A: Ribosomal protein S8E (COG2007)
- Tma20: Predicted ribosome-associated RNA-binding protein Tma20, contains PUA domain (COG2016)
- RPR2: Ribonuclease P protein subunit RPR2 (COG2023)
- SepRS: O-phosphoseryl-tRNA(Cys) synthetase (COG2024)
- Tsr3: Ribosome biogenesis protein Tsr3 (18S rRNA aminocarboxypropyltransferase) (COG2042)
- RPS27A: Ribosomal protein S27E (COG2051)
- RPS28A: Ribosomal protein S28E/S33 (COG2053)
- RPP1A: Ribosomal protein L12E/L44/L45/RPP1/RPP2 (COG2058)
- RPL24A: Ribosomal protein L24E (COG2075)
- EFB1: Translation elongation factor EF-1beta (COG2092)
- RPL31A: Ribosomal protein L31E (COG2097)
- Dph6: Diphthamide synthase (EF-2-diphthine--ammonia ligase) (COG2102)
- YmdB: O-acetyl-ADP-ribose deacetylase (regulator of RNase III), contains Macro domain (COG2110)
- MJ0690: Adenosine-binding enzyme, AANH-like superfamily (COG2117)
- RPS6A: Ribosomal protein S6E (S10) (COG2125)
- RPL37A: Ribosomal protein L37E (COG2126)
- IMP4: rRNA maturation protein Rpf1, contains Brix/IMP4 (anticodon-binding) domain (COG2136)
- RPL21A: Ribosomal protein L21E (COG2139)
- RPL19A: Ribosomal protein L19E (COG2147)
- RPL20A: Ribosomal protein L20A (L18A) (COG2157)
- RPL14A: Ribosomal protein L14E/L6E/L27E or RNA-binding protein OapB, contains KOW domain (COG2163)
- RPL39: Ribosomal protein L39E (COG2167)
- DsrH: tRNA U34 sulfur transfer complex TusBCD TusB component, DsrH family (COG2168)
- RPL34A: Ribosomal protein L34E (COG2174)
- CmoB: tRNA U34 carboxymethyltransferase CmoB (COG2228)
- RPS19A: Ribosomal protein S19E (S16A) (COG2238)
- Nop10: rRNA maturation protein Nop10, contains Zn-ribbon domain (COG2260)
- HflX: 50S ribosomal subunit-associated GTPase HflX (COG2262)
- PrmA: Ribosomal protein L11 methylase PrmA (COG2264)
- TrmA: tRNA/tmRNA/rRNA uracil-C5-methylase, TrmA/RlmC/RlmD family (COG2265)
- EpmA: Elongation factor P--beta-lysine ligase EpmA (COG2269)
- YlmH: Ribosome-associated quality control (RQC) protein YlmH, contains S4-like domain (COG2302)
- RNAseW: RNAseW, contains DUF402 and RNAse G/E-like domains (COG2305)
- CmoM: tRNA U34 carboxymethoxyuridine methyltransferase CmoM (COG2328)
- TrmK: tRNA A22 N1-methylase (COG2384)
- DhhP: Oligoribonuclease NrnA/c-di-AMP phosphodiesterase DhhP, DHH superfamily (COG2404)
- TRM10: tRNA (A,G)9-N1-methylase TRM10 (COG2419)
- SFM1: RPS3-Arg methylase or RNA methylase involved in ribosome biogenesis, SPOUT family (COG2428)
- Rpl35A: Ribosomal protein L35AE/L33A (COG2451)
- YbcJ: Ribosome-associated RNA-binding protein YbcJ, S4-like RNA-binding protein (COG2501)
- GatE: Archaeal Glu-tRNAGln amidotransferase subunit E, contains GAD domain (COG2511)
- Gcd14: tRNA A57/A58 N1-methylase Trm61 (COG2519)
- Trm5: tRNA G37 N1-methylase Trm5 (COG2520)
- TK2045: N4,N4-dimethylcytidine (m(4(2)C) synthase, UPF0020 family (COG2521)
- SelU: tRNA U34 2-selenouridine synthase SelU, contains rhodanese domain (COG2603)
- EbsC: Cys-tRNA(Pro) deacylase, prolyl-tRNA editing enzyme YbaK/EbsC (COG2606)
- RsmC: 16S rRNA G1207 or 23S rRNA G1835 methylase RsmC/RlmG (COG2813)
- Trm112: RNA methyltransferase activator Trm112/YbaR (COG2835)
- SmrA: Stalled ribosome-rescuing mRNA endonuclease or DNA-nicking endonuclease, Smr domain (COG2840)
- RoxA: Ribosomal protein L16 Arg81 hydroxylase, contains JmjC domain (COG2850)
- PasT: Ribosome association toxin PasT (RatA) of the RatAB toxin-antitoxin module (COG2867)
- Prp: Cysteine protease Prp/YsxB, processes ribosomal protein L27 (COG2868)
- AlaX: Ser-tRNA(Ala) deacylase AlaX (editing enzyme) (COG2872)
- HemK: Methylase of polypeptide chain release factors (COG2890)
- Pcc1: tRNA A37 N6-threonylcarbamoyladenosine modification (KEOPS) complex, Pcc1 subunit (COG2892)
- QueFN: NADPH-dependent 7-cyano-7-deazaguanine reductase QueF, N-terminal domain (COG2904)
- DsrC: tRNA U34 sulfur transfer complex TusBCD TusE component, DsrC family (COG2920)
- DsrF: tRNA U34 sulfur transfer complex TusBCD TusC component, DsrF family (COG2923)
- RlmM: 23S rRNA C2498 (ribose-2'-O)-methylase RlmM (COG2933)
- RlmJ: 23S rRNA A2030 N6-methylase RlmJ (COG2961)
- YjgA: Ribosomal 50S subunit-associated protein DarP/YjgA, DUF615 family (COG3028)
- ArfA: Stalled ribosome alternative rescue factor ArfA (COG3036)
- YafQ: mRNA-degrading endonuclease YafQ (mRNA interferase), toxin component of the YafQ-DinJ toxin-antitoxin module (COG3041)
- YihI: Ribosome assembly protein YihI, activator of Der GTPase (COG3078)
- EpmC: Elongation factor P hydroxylase EpmC (COG3101)
- RlmF: 23S rRNA A1618 N6-methylase RlmF (COG3129)
- Rmf: Ribosome modulation factor (COG3130)
- TapT: tRNA U47 aminocarboxypropyltransferase TapT/TuaA/ YfiP, DTW domain (COG3148)
- YggL: Ribosome 50S subunit-binding protein YggL, DUF469 family (COG3171)
- Aph: Aminoglycoside phosphotransferase (COG3231)
- RsmF: 16S rRNA C1400/C1404/C1407 or tRNA-Tyr C49 C5-methylase RsmF, FMU family (COG3270)
- SelB: Selenocysteine-specific translation elongation factor SelB (COG3276)
- GAR1: rRNA processing protein Gar1 (COG3277)
- Dri: CBS domain-containing protein, includes archaeal ribosome hibernation factor Dri (COG3448)
- YhaM: 3'-5' exoribonuclease YhaM, can participate in 23S rRNA maturation,  HD superfamily (COG3481)
- Bud32: tRNA A37 N6-threonylcarbamoyl transferase component Bud32 (COG3642)
- RnaI: Ribonuclease I (COG3719)
- EGL9: Proline 4-hydroxylase (includes Rps23 Pro-64 3,4-dihydroxylase Tpa1), contains SM-20 domain (COG3751)
- Thg1: tRNA(His) 5'-end guanylyltransferase/3'-5' nucleotidyltransferase (COG4021)
- SpoU rRNA methylase family enzyme (COG4080)
- Kti12: tRNA uridine 5-carbamoylmethylation regulator Kti12 (COG4088)
- PrfC: Peptide chain release factor RF-3 (COG4108)
- MnmC: tRNA U34 5-methylaminomethyl-2-thiouridine-forming methyltransferase MnmC (COG4121)
- TrmR: tRNA 5-hydroxyU34 O-methylase TrmR/YrrM (COG4122)
- TrmN6: tRNA1(Val) A37 N6-methylase TrmN6 (COG4123)
- RPL13: Ribosomal protein L13E (COG4352)
- EarP: Elongation factor P Arg32-rhamnosyltransferase EarP (COG4394)
- MiaE: tRNA A37 isopentenyl-2-thiomethyl-A-37 hydroxylase MiaE (COG4445)
- YwlG: Conserved protein YwlG, interacts with ribosomal hibernation-promoting factor, UPF0340/DUF436 family (COG4475)
- ElaB: Membrane-anchored ribosome-binding protein ElaB, inhibits growth in stationary phase, YqjD/DUF883 family (COG4575)
- HigB: mRNA-degrading endonuclease (mRNA interferase) HigB, toxic component of the HigAB toxin-antitoxin module (COG4680)
- RloC: Wobble nucleotide-excising tRNase (COG4694)
- IME4: N6-adenosine-specific RNA methylase, MT-A70 family (COG4725)
- RPS26B: Ribosomal protein S26e (COG4830)
- RPS25: Ribosomal protein S25e (COG4901)
- RPS30: Ribosomal protein RPS30/eS30 (COG4919)
- FDXACB: Ferredoxin-fold anticodon binding domain (COG4937)
- RNA1: Ran GTPase-activating protein (RanGAP) involved in mRNA processing and transport (COG5238)
- TEF1: Translation elongation factor EF-1alpha (GTPase) (COG5256)
- GCD11: Translation initiation factor 2, gamma subunit (eIF-2gamma; GTPase) (COG5257)
- ZUO1: Ribosome-associated chaperone zuotin, contains DnaJ domain (COG5269)
- PUA: PUA domain (predicted RNA-binding domain) (COG5270)
- MDN1: Midasin, AAA ATPase with  vWA domain, involved in ribosome maturation (COG5271)
- Trl1: tRNA splicing ligase (COG5324)
- Rsm22: Ribosomal protein RSM22 (predicted mitochondrial rRNA methylase) (COG5459)
- PylS: Pyrrolysyl-tRNA-synthetase (COG5962)
- L38e: Ribosomal protein L38E (COG5963)
- L41e: Ribosomal protein L41E (COG5964)
- Pbp11: Small tRNA- and proteasome-interacting archaeal protein (COG5965)

Functional category: Translation, ribosomal structure and biogenesis
